Organism: Fructilactobacillus sanfranciscensis (Lactobacillus sanfranciscensis)

Sub-pathway: GMP from XMP (L-Gln route)
Step 1 of 1: GMP synthase [glutamine-hydrolyzing], gene guaA, UniProt P83540, EC 6.3.5.2
  XMP + L-glutamine + ATP + H2O = GMP + L-glutamate + AMP + diphosphate + 2 H(+) [RHEA:11680]
  Function: Catalyzes the synthesis of GMP from XMP.

Pathway: GMP biosynthesis (purine metabolism) in Fructilactobacillus sanfranciscensis (Lactobacillus sanfranciscensis).
